thrombopoietin receptor
KEGG ortholog K05082
Symbol: TPOR, MPL, CD110

Pathways:
- Cytokine-cytokine receptor interaction (map04060)
- Hormone signaling (map04081)
- JAK-STAT signaling pathway (map04630)

Diseases:
- Congenital amegakaryocytic thrombocytopenia (H00227)
- Myelofibrosis (H01605)
- Essential thrombocythemia (H01612)

Functional classification:
- KEGG Orthology (KO) > Brite Hierarchies > Protein families: signaling and cellular processes > Cytokine receptors
- KEGG Orthology (KO) > Brite Hierarchies > Protein families: signaling and cellular processes > CD molecules
- Cytokine receptors > Interleukin receptor families > Prolactin receptor family
- CD molecules > Proteins

Genes in model organisms:
- Homo sapiens (human): MPL
- Mus musculus (house mouse): Mpl
- Rattus norvegicus (rat): Mpl
- Danio rerio (zebrafish): mpl

References:
- Vigon I et al. Molecular cloning and characterization of MPL, the human homolog of the v-mpl oncogene: identification of a member of the hematopoietic growth factor receptor superfamily. Proc Natl Acad Sci U S A 89:5640-4 (1992) PMID:1608974
- Matthews EE et al. Thrombopoietin receptor activation: transmembrane helix dimerization, rotation, and allosteric modulation. FASEB J 25:2234-44 (2011) doi:10.1096/fj.10-178673
